Fatty acid biosynthesis in Gillisella ampelina (strain ATCC BAA-846 / DSM 112012 / S4) (Agrobacterium vitis)

Class: Lipid metabolism

Member: Acyl carrier protein, gene acpP (Avi_1530), UniProt B9JUU8
  Location: Cytoplasm
  Function: Carrier of the growing fatty acid chain in fatty acid biosynthesis.
  Evidence for the pathway: by sequence model
Member: 3-hydroxydecanoyl-[acyl-carrier-protein] dehydratase, gene fabA (Avi_0181), UniProt B9JYL4, EC 4.2.1.59, 5.3.3.14
  a (3R)-hydroxyacyl-[ACP] = a (2E)-enoyl-[ACP] + H2O [RHEA:13097]
  (3R)-hydroxydecanoyl-[ACP] = (2E)-decenoyl-[ACP] + H2O [RHEA:41860]
  (2E)-decenoyl-[ACP] = (3Z)-decenoyl-[ACP] [RHEA:23568]
  Location: Cytoplasm
  Evidence for the pathway: by sequence model
Member: Beta-ketoacyl-[acyl-carrier-protein] synthase III, gene fabH (Avi_1630), UniProt B9JV87, EC 2.3.1.180
  malonyl-[ACP] + acetyl-CoA + H(+) = 3-oxobutanoyl-[ACP] + CO2 + CoA [RHEA:12080]
  Location: Cytoplasm
  Evidence for the pathway: by sequence model
